RHEA:49188: 3-vinylbacteriochlorophyllide d 3(1)-hydratase

Enzyme classification: EC 4.2.1.169, 3-vinylbacteriochlorophyllide d 3(1)-hydratase
Equation: a bacteriochlorophyllide d = a 3-vinylbacteriochlorophyllide d + H2O
Left side:
- a bacteriochlorophyllide d [bacteriochlorophyllide d(1−)]: CHEBI:90955; formula C31H27MgN4O4R2, charge -1; SMILES *CC1=C(C)C2=[N+]3C1=Cc1c(*)c4c5n1[Mg-2]31n3c(c(C)c(C(C)O)c3=C2)=CC2=[N+]1C(=C5CC4=O)[C@@H](CCC(=O)[O-])[C@@H]2C
Right side:
- a 3-vinylbacteriochlorophyllide d [3-vinyl-bacteriochlorophyllide d(1−)]: CHEBI:90968; formula C31H25MgN4O3R2, charge -1; SMILES *CC1=C(C)C2=[N+]3C1=Cc1c(*)c4c5n1[Mg-2]31n3c(c(C)c(C=C)c3=C2)=CC2=[N+]1C(=C5CC4=O)[C@@H](CCC(=O)[O-])[C@@H]2C
- H2O [water]: CHEBI:15377; formula H2O, charge 0; SMILES O
Reaction SMILES (left to right): *CC1=C(C)C2=[N+]3/C1=C\C1=C(/*)C4=C5C(=C6[C@@H](CCC(=O)[O-])[C@H](C)C7=[N+]6[Mg-2]3(N51)N1/C(=C\7)C(C)=C(C(C)O)/C1=C/2)CC4=O>>*CC1=C(C)C2=[N+]3/C1=C\C1=C(/*)C4=C5C(=C6[C@@H](CCC(=O)[O-])[C@H](C)C7=[N+]6[Mg-2]3(N51)N1/C(=C\7)C(C)=C(C=C)/C1=C/2)CC4=O.[H]O[H]
Status: approved, chemically balanced.
Cross-references: MetaCyc RXN-17450; KEGG R11506

Enzymes curated in Swiss-Prot (1 proteins, 1 organisms):
- Chlorobaculum tepidum (strain ATCC 49652 / DSM 12025 / NBRC 103806 / TLS) (Chlorobium tepidum): bchV, 3-vinyl bacteriochlorophyllide d 3(1)-hydratase (Q8KBL0; physiological direction right-to-left; experimental; PMID:26331578)

Literature: PMID:16245042, PMID:26331578
